GNA1, glucose-6-phosphate acetyltransferase 1 (Arabidopsis thaliana)

Lipid-related gene in the LIPID MAPS Proteome Database (LMP010396). Gene ID 831433. UniProt Q9LFU9.

Synonyms: AtGNA1; F14F8.150; F14F8_150; glucose-6-phosphate acetyltransferase 1; GNA1
EC Number: 2.3.1.4
Biophysicochemical Properties: Kinetic parameters: KM=33 uM for acetyl-coenzyme A {ECO:0000269 PubMed:22329777}; KM=231 uM for glucosamine-6-phosphate {ECO:0000269 PubMed:22329777}; pH dependence: Optimum pH is 7.0-8.0. {ECO:0000269 PubMed:22329777}; Temperature dependence: Optimum temperature is 35 degrees Celsius. {ECO:0000269 PubMed:22329777};
Catalytic Activity: Acetyl-CoA + D-glucosamine 6-phosphate = CoA + N-acetyl-D-glucosamine 6-phosphate. {ECO:0000269 PubMed:22329777}.
Disruption Phenotype: Retarded vegetative growth, delayed flowering and short and thick inflorescence stems and siliques. {ECO:0000269 PubMed:22932674}.
Function: Acetyltransferase involved in UDP-N-acetylglucosamine (UDP-GlcNAc) biosynthesis. UDP-GlcNAc is an essential metabolite that serves as an initial sugar donor for N-glycan synthesis and thus plays an important role in protein and lipid glycosylation. {ECO:0000269 PubMed:22329777, ECO:0000269 PubMed:22932674}.
Pathway: Nucleotide-sugar biosynthesis; UDP-N-acetyl-alpha-D- glucosamine biosynthesis; N-acetyl-alpha-D-glucosamine 1-phosphate from alpha-D-glucosamine 6-phosphate (route I): step 1/2.
Similarity: Belongs to the acetyltransferase family. GNA1 subfamily. {ECO:0000305}.
Similarity: Contains 1 N-acetyltransferase domain. {ECO:0000255 PROSITE-ProRule:PRU00532}.
Subcellular Location: Endoplasmic reticulum membrane {ECO:0000269 PubMed:22329777}; Peripheral membrane protein {ECO:0000269 PubMed:22329777}.
Subunit: Homodimer. {ECO:0000250}.
Tissue Specificity: Expressed in roots, leaves, stems, cauline leaves, flowers and siliques. {ECO:0000269 PubMed:22329777}.
KEGG pathways: Amino sugar and nucleotide sugar metabolism; Biosynthesis of secondary metabolites
Reactome pathways: Synthesis of substrates in N-glycan biosythesis; Synthesis of UDP-N-acetyl-glucosamine
GO function: glucosamine 6-phosphate N-acetyltransferase activity (IDA)
GO process: N-acetylglucosamine metabolic process (IDA); UDP-N-acetylglucosamine biosynthetic process (IEA)
GO component: endoplasmic reticulum (IDA); membrane (IEA)
Domains: Acyl-CoA N-acyltransferase; GNAT domain